Pathway figure: Toward T Cell Protein–Protein Interaction Activity Relevant to Alopecia Areata
Paper: Toward T Cell Protein–Protein Interaction Activity Relevant to Alopecia Areata. Steven C. Neier, et al. J Investig Dermatol Symp Proc. ;16(1):S31-S33. PMC4109688, F2
Possible Homo sapiens genes, matched automatically to the figure's text: LAT, LCK, ZAP70

Caption: (a) Multiplex immunoprecipitation detected by flow cytometry (MIF) is used to measure the extent to which seven members of the TCR signaling pathway appear together in shared complexes upon antigenic engagement. These include several well-characterized, proven contributors to TCR signaling, although there are many proteins involved in the pathway that are not depicted. The TCR/CD3 complex is depicted as a single entity, although it is composed of multiple protein subunits. Arrows indicate the potential for antigenic stimulation to induce the formation of shared complexes containing the indicated proteins, although tertiary (or multiple) other proteins not depicted may also be involved in complex formation. To simplify the figure, only a few of multiple known possible associations between these proteins are displayed. (b) Stimulation of human peripheral blood T cells by plate-bound anti-CD3 Ab (5 minutes, 37 °C) induces the formation of protein complexes along the TCR signaling pathway. MIF detects the activity of multiple proteins joining each other in shared complexes during the early minutes of TCR/CD3 engagement. Fold induction, MIF readout comparing stimulated/unstimulated levels.
